Calcium- and sodium-activated potassium channels (KCa, KNa)
Class: voltage-gated ion channel

Members:
1. KCa1.1: KCNMA1 (potassium calcium-activated channel subfamily M alpha 1)
2. KCa2.1: KCNN1 (potassium calcium-activated channel subfamily N member 1)
3. KCa2.2: KCNN2 (potassium calcium-activated channel subfamily N member 2)
4. KCa2.3: KCNN3 (potassium calcium-activated channel subfamily N member 3)
5. KCa3.1: KCNN4 (potassium calcium-activated channel subfamily N member 4)
6. KNa1.1: KCNT1 (potassium sodium-activated channel subfamily T member 1)
7. KNa1.2: KCNT2 (potassium sodium-activated channel subfamily T member 2)
8. KCa5.1: KCNU1 (potassium calcium-activated channel subfamily U member 1)